Regulated entity: APTX
Type: protein
Organism: Homo sapiens
Identifier: Q7Z2E3
Protein name: Aprataxin

Curated causal relations that act on it:
- PRKCG (Protein kinase C gamma type) up-regulates APTX by phosphorylation at Thr125 (AKNPGLEtHRKRKRS).
  Evidence (PMID 19561170; Homo sapiens): We show the novel molecular consequences of increased kinase activities of mutants: aprataxin (aptx), a dna repair protein causative for autosomal recessive ataxia, was found to be a preferential substrate of mutant pkc gamma, and phosphorylation inhibited its nuclear entry. ollectively, phosphorylation occurred at thr111, reducing nuclear aptx.